An enzyme class
Reactions measured:
- 2-Oxoglutarate + D-Alanine <-> Pyruvate + D-Glutamate
- 2-Oxoglutarate + D-Phenylalanine <-> Phenylpyruvate + D-Glutamate
- 2-Oxo acid + D-Ornithine <-> D-Amino acid + 5-Amino-2-oxopentanoate
- 2-Oxoglutarate + D-Lysine <-> D-Amino acid + 6-Amino-2-oxohexanoate
- 2-Oxo acid + D-Arginine <-> D-Amino acid + 5-Guanidino-2-oxopentanoate
- D-Alanine + Crosslinked peptideglycan <-> Peptidoglycan
- D-Aspartate + D-4-Hydroxy-2-oxoglutarate <-> Oxaloacetate + L-erythro-4-Hydroxyglutamate
- L-Alanine + 2-Oxoglutarate <-> Pyruvate + D-Glutamate
- 2-Oxobutyrate + D-Alanine <-> Pyruvate + Aminobutyrate
- L-Alanine <-> D-Alanine
- 2-Oxoglutarate + D-Aspartate <-> Oxaloacetate + D-Glutamate

EC 2.6.1.21, D-amino-acid transaminase (SABIO-RK enzyme)
Other names: D-alanine:2-oxoglutarate aminotransferase; D-aspartate transaminase; D-alanine aminotransferase; D-aspartic aminotransferase; D-alanine-D-glutamate transaminase; D-alanine transaminase; D-amino acid aminotransferase
Class: Transferases > Transferring nitrogenous groups > Transaminases (aminotransferases)